L-arabinose degradation via L-ribulose in Salmonella agona (strain SL483)

Class: Carbohydrate degradation

Sub-pathway: D-xylulose 5-phosphate from L-arabinose (bacterial route)
Step 1 of 3: L-arabinose isomerase, gene araA (SeAg_B0113), UniProt B5F783, EC 5.3.1.4
  beta-L-arabinopyranose = L-ribulose [RHEA:14821]
  Cofactors: Mn(2+)
  Function: Catalyzes the conversion of L-arabinose to L-ribulose.
  Evidence for the pathway: by sequence model
Step 2 of 3: Ribulokinase, gene araB (SeAg_B0114), UniProt B5F784, EC 2.7.1.16
  D-ribulose + ATP = D-ribulose 5-phosphate + ADP + H(+) [RHEA:17601]
  L-ribulose + ATP = L-ribulose 5-phosphate + ADP + H(+) [RHEA:22072]
  Evidence for the pathway: by sequence model
